Causal activity model. Organism: Saccharomyces cerevisiae S288C.

Other statements:
- DSE2 (located in cellular bud scar) [PMID 27229769]
- DSE4 (located in cellular bud scar) [PMID 27229769]
- EGT2 (located in cellular bud scar) [PMID 27229769]
- SUN4 (located in cellular bud scar) [PMID 27229769]

Gene products: DSE2, DSE4, EGT2, SUN4

Model: bud scar proteins